RPL3: innate immunity interactions
Curated in InnateDB. Organism: Homo sapiens.

RNF2 interacts with RPL3 (physical association). anti bait coimmunoprecipitation, epithelial cell, prostate gland, PMID 24457600; affinity chromatography technology, PMID 24457600
RPL3 interacts with SMAD3 (physical association). tandem affinity purification, keratinocyte, keratinocyte cell line, PMID 18729074; affinity chromatography technology, PMID 18729074